MNXR96448: CAMP transport (ATP-dependent)

Reaction: H(+) [side 1] + 3',5'-cyclic AMP [side 2] + ADP [side 1] + phosphate [side 1] = 3',5'-cyclic AMP [side 1] + ATP [side 1] + H2O [side 1]
Mass and charge balanced. Transport between compartments.

The same reaction in each source database:
- BiGG CAMPt (CAMP transport (ATP-dependent)): ADP C10H12N5O10P2 [cytosol] + H+ [cytosol] + Phosphate [cytosol] + CAMP C10H11N5O6P [extracellular] = ATP C10H12N5O13P3 [cytosol] + CAMP C10H11N5O6P [cytosol] + H2O H2O [cytosol]
- VMH CAMPt: Water [cytosol] + ATP [cytosol] + 3,5-cyclic AMP(1-) [cytosol] => h [cytosol] + ADP [cytosol] + hydrogenphosphate [cytosol] + 3,5-cyclic AMP(1-) [extracellular]
